Target: RTP5
Organism: Homo sapiens
Identifier: Q14D33
Protein name: Receptor-transporting protein 5

Regulation collected from pathway and interaction resources:
Binding partners, no direction known: ACTN2 [HuRI, IntAct; PMID 25416956, 31515488, 32296183]; CALCOCO2 [HuRI, IntAct; PMID 25416956, 32296183]; MDFI [HuRI, IntAct; PMID 25416956, 32296183]; PNMA1 [HuRI, IntAct; PMID 25416956, 32296183]; PSTPIP1 [HuRI, IntAct; PMID 25416956, 32296183]; ROPN1 [HuRI, IntAct; PMID 25416956, 32296183]

Intercellular roles and location: intracellular, receptor regulator, transmembrane, transmembrane predicted